# OPY2-MSB2 osmosensory complex
Organism: Saccharomyces cerevisiae S288C
Complex Portal accession: CPX-1302

Osmosensor that activates the HOG1 mitogen-activated protein kinase (P32485), which regulates diverse osmoadaptive responses. Increased external osmolarity induces conformational changes in the complex formed between the Hkr1-Msb2 homology (HMH) domain of MSB2 and the cysteine-rich region of OPY2. This conformational change is transmitted across the plasma membrane to induce an interaction between the associated STE20 (Q03497) and STE11 (P23561) protein kinases, thus activating a signal cascade which culminates in HOG1 activation.

Gene Ontology: plasma membrane (GO:0005886); osmosensor activity (GO:0005034); osmosensory signaling pathway via Sho1 osmosensor (GO:0007232)

Components:
- MSB2 (Signaling mucin MSB2, UniProt P32334)
- OPY2 (Protein OPY2, UniProt Q06810)

Evidence: physical interaction evidence used in manual assertion (ECO:0000353); intact:EBI-16417205